CRHBP inhibits corticotropin-releasing hormone activity (CRH) (Human).
Organism: Homo sapiens
Type: Gene Ontology causal activity model
Gene products: CRH, CRHBP, CRHR1, GNAS

Steps, upstream to downstream:
1. receptor ligand inhibitor activity, enabled by CRHBP [PMID 1846945]
   input: CRH [PMID 1846945]
   occurs in: extracellular region [PMID 1846945]
   part of: negative regulation of corticotropin secretion [PMID 1846945]
   directly negatively regulates (-) step 2 (CRH corticotropin-releasing hormone activity) [PMID 1846945]

2. corticotropin-releasing hormone activity, enabled by CRH [PMID 32004469]
   input: CRHR1 [PMID 32004469]
   occurs in: extracellular region [PMID 2839838]
   part of: positive regulation of corticotropin secretion (part of general adaptation syndrome) [PMID 11329063]
   directly positively regulates (+) step 3 (CRHR1 corticotrophin-releasing factor receptor activity) [PMID 32004469]

3. corticotrophin-releasing factor receptor activity, enabled by CRHR1 [PMID 32004469]
   input: GNAS [PMID 32004469]
   occurs in: plasma membrane [PMID 18292205]
   part of: adenylate cyclase-activating G protein-coupled receptor signaling pathway (part of positive regulation of corticotropin secretion (part of general adaptation syndrome)) [PMID 32004469]